# NEDD8-activating enzyme E1
KEGG ortholog K10686
Symbol: UBA3, UBE1C
EC: 6.2.1.64

Pathways
Ubiquitin mediated proteolysis (map04120)

Functional classification
KEGG Orthology (KO) > Brite Hierarchies > Protein families: genetic information processing > Ubiquitin system
Enzymes > 6. Ligases > 6.2  Forming carbon-sulfur bonds > 6.2.1  Acid-thiol ligases > 6.2.1.64  E1 NEDD8-activating enzyme
Ubiquitin system > Ubiquitin-activating enzymes (E1) > UBL-activating enzymes

Genes in model organisms
Homo sapiens (human): UBA3
Mus musculus (house mouse): Uba3
Drosophila melanogaster (fruit fly): Uba3
Caenorhabditis elegans (nematode): rfl-1
Saccharomyces cerevisiae (budding yeast): UBA3
Arabidopsis thaliana (thale cress): ECR1
Rattus norvegicus (rat): Uba3
Danio rerio (zebrafish): uba3
Schizosaccharomyces pombe (fission yeast): uba3
Oryza sativa japonica (Japanese rice): 4325169

References
Huang DT et al. Basis for a ubiquitin-like protein thioester switch toggling E1-E2 affinity. Nature 445:394-8 (2007) PMID:17220875
Bohnsack RN and Haas AL. Conservation in the mechanism of Nedd8 activation by the human AppBp1-Uba3 heterodimer. J Biol Chem 278:26823-30 (2003) PMID:12740388
